beta-glucogallin--tetrakisgalloylglucose O-galloyltransferase
Rhea reaction RHEA:19109

Enzyme classification: EC 2.3.1.143, beta-glucogallin--tetrakisgalloylglucose O-galloyltransferase
Equation: 1,2,3,6-tetrakis-O-galloyl-beta-D-glucose + 1-O-galloyl-beta-D-glucose = 1,2,3,4,6-pentakis-O-galloyl-beta-D-glucose + D-glucose + H(+)
Left side:
- 1,2,3,6-tetrakis-O-galloyl-beta-D-glucose [1,2,3,6-tetrakis-O-galloyl-β-D-glucose]: CHEBI:17527; formula C34H28O22, charge 0; SMILES O=C(OC[C@H]1O[C@@H](OC(=O)c2cc(O)c(O)c(O)c2)[C@H](OC(=O)c2cc(O)c(O)c(O)c2)[C@@H](OC(=O)c2cc(O)c(O)c(O)c2)[C@@H]1O)c1cc(O)c(O)c(O)c1
- 1-O-galloyl-beta-D-glucose [1-O-galloyl-β-D-glucose]: CHEBI:15834; formula C13H16O10, charge 0; SMILES O=C(O[C@@H]1O[C@H](CO)[C@@H](O)[C@H](O)[C@H]1O)c1cc(O)c(O)c(O)c1
Right side:
- 1,2,3,4,6-pentakis-O-galloyl-beta-D-glucose [1,2,3,4,6-pentakis-O-galloyl-β-D-glucose(1−)]: CHEBI:145902; formula C41H31O26, charge -1; SMILES O=C(OC[C@H]1O[C@@H](OC(=O)c2cc(O)c([O-])c(O)c2)[C@H](OC(=O)c2cc(O)c(O)c(O)c2)[C@@H](OC(=O)c2cc(O)c(O)c(O)c2)[C@@H]1OC(=O)c1cc(O)c(O)c(O)c1)c1cc(O)c(O)c(O)c1
- D-glucose [D-glucopyranose]: CHEBI:4167; formula C6H12O6, charge 0; SMILES OC[C@H]1OC(O)[C@H](O)[C@@H](O)[C@@H]1O
- H(+) [hydron]: CHEBI:15378; formula H, charge 1; SMILES [H+]
Reaction SMILES (left to right): O=C(OC[C@H]1O[C@@H](OC(=O)C2=CC(O)=C(O)C(O)=C2)[C@H](OC(=O)C2=CC(O)=C(O)C(O)=C2)[C@@H](OC(=O)C2=CC(O)=C(O)C(O)=C2)[C@@H]1O)C1=CC(O)=C(O)C(O)=C1.O=C(O[C@@H]1O[C@H](CO)[C@@H](O)[C@H](O)[C@H]1O)C1=CC(O)=C(O)C(O)=C1>>O=C(OC[C@H]1O[C@@H](OC(=O)C2=CC(O)=C([O-])C(O)=C2)[C@H](OC(=O)C2=CC(O)=C(O)C(O)=C2)[C@@H](OC(=O)C2=CC(O)=C(O)C(O)=C2)[C@@H]1OC(=O)C1=CC(O)=C(O)C(O)=C1)C1=CC(O)=C(O)C(O)=C1.OC[C@H]1OC(O)[C@H](O)[C@@H](O)[C@@H]1O.[H+]
Status: approved, chemically balanced.
Gene Ontology function: GO:0047176 beta-glucogallin-tetrakisgalloylglucose O-galloyltransferase activity
Cross-references: MetaCyc 2.3.1.143-RXN; KEGG R04498

Literature: PMID:2757399
